SPATA21
Organism: Homo sapiens
Identifier: Q7Z572
Protein name: Spermatogenesis-associated protein 21

Regulation collected from pathway and interaction resources:
FOXP3 (Forkhead box protein P3) regulates transcription of SPATA21 [HTRIdb; PMID 20554955]

Intercellular roles and location: intracellular